Pathway figure: Netrin-1 – DCC Signaling Systems and Age-Related Macular Degeneration
Paper: Netrin-1 – DCC Signaling Systems and Age-Related Macular Degeneration. John Paul SanGiovanni, et al. PLoS One. 2015;10(5):e0125548. PMC4423995, F1
Automatic matches of the figure's words to Homo sapiens gene names (unchecked): CACNA1A, NTN1, CACNA1C, DCC, PRKAR2B, RYR2, NFATC3

Caption: With the exception of calcineurin, all constituents represented in the figure contain DNA sequence variants associated with advanced AMD at P-values < 1.0 x 10–3. Full gene names exist in the text and at www.ncbi.nlm.nih.gov/gene/. A list of drugs that target CACNA1A, CACNA1C, and calcineurin exists in . Diagram was generated with INGENUITY Systems products and is based on a curated resource published by INGENUITY Systems and QIAGEN (Netrin Signaling Pathway, IPA Version: 260639, Content Version: 18030641, Release Date: 6 December 2013).
